MNXR150566: 5-epiaristolochene,NADPH:oxygen oxidoreductase (1- and 3-hydroxylating)

Reaction: (+)-5-epi-aristolochene + 2 a reduced flavin + 2 O2 = 2 an oxidized flavin + capsidiol + 2 H2O
Not balanced or not checked.
EC numbers: 1.14.14.149 (5-epiaristolochene 1,3-dihydroxylase)

The same reaction in each source database:
- MetaCyc RXN-11908 (5-epiaristolochene,NADPH:oxygen oxidoreductase (1- and 3-hydroxylating)): (+)-5-epi-aristolochene + 2 a reduced [NADPH-hemoprotein reductase] + 2 dioxygen => capsidiol + 2 an oxidized [NADPH-hemoprotein reductase] + 2 H2O
